# bacillaene synthase trans-acting acyltransferase
KEGG ortholog K15328
Symbol: pksD, baeD

Functional classification
  KEGG Orthology (KO) > Brite Hierarchies > Protein families: metabolism > Polyketide biosynthesis proteins
  Polyketide biosynthesis proteins > Polyketide synthase (PKS) > Modular type I PKS > trans-AT PKS > Bacillanene hybrid PKS-NRPS

Genes in model organisms
  Bacillus subtilis subsp. subtilis 168: pksD

Cross-references
  COG: COG3321

References
  Chen XH et al. Structural and functional characterization of three polyketide synthase gene clusters in Bacillus amyloliquefaciens FZB 42. J Bacteriol 188:4024-36 (2006) PMID:16707694
